Target: ZNF611
Organism: Homo sapiens
Identifier: Q8N823
Protein name: Zinc finger protein 611

Regulation collected from pathway and interaction resources:
TP53 (Cellular tumor antigen p53) induces transcription of ZNF611 [HTRI, HTRIdb, DoRothEA confidence D; PMID 16980608]
hsa-miR-155-5p targets the mRNA of ZNF611 [miRTarBase; PMID 20584899]

Intercellular roles and location: intracellular